Major management pathways for patients known to have Los Angeles grades C and D oesophagitis
An evidence-based appraisal of reflux disease management — the Genval Workshop Report. J Dent, et al. Gut. 1999 Apr;44(Suppl 2):S1-S16. PMC1766645, F2

Major management pathways for patients known to have Los Angeles grades C and D oesophagitis. The pathways shown do not take into account the special (and controversial) needs for management of Barrett's oesophagus (statements 28, 29, and 53). Costs are minimised by the use of symptom response for guidance on the success or failure of therapy, rather than endoscopy (statement 62). Symptom control is defined in this setting as the reduction of symptoms to a level that does not impair health related quality of life (statements 11 and 62). For explanation of the exclusive use of proton pump inhibitors (PPI) in this patient category, see the section of text entitled "Management pathways in patients with severe oesophagitis (Los Angeles grades C and D)". Anti-reflux surgery is an appropriate option at any point in the pathway, subject to patient preference and surgeon skill (statements 63-65), but especially should be considered once the patient has been evaluated by initial management strategies.
